Reaction: H(+) [side 1] + ADP [side 1] + 3'-S-hydroxy-pravastatin-tetranor [side 2] + phosphate [side 1] = ATP [side 1] + 3'-S-hydroxy-pravastatin-tetranor [side 1] + H2O [side 1]
Mass and charge balanced. Transport between compartments.

The same reaction in each source database:
- BiGG: ADP C10H12N5O10P2 [cytosol] + H+ [cytosol] + Phosphate [cytosol] + 3'-S-hydroxy-pravastatin-tetranor [extracellular] = ATP C10H12N5O13P3 [cytosol] + H2O H2O [cytosol] + 3'-S-hydroxy-pravastatin-tetranor [cytosol]

Names: Efflux of 3-S-hydroxy-pravastatin-tetranor into bile

Source identifiers: BiGG 3HPVSTETteb
MetaNetX MNXR153951
